Pathway figure: Octanoylation of early intermediates of mycobacterial methylglucose lipopolysaccharides
Paper: Octanoylation of early intermediates of mycobacterial methylglucose lipopolysaccharides. Ana Maranha, et al. Sci Rep. 2015;5:13610. PMC4555173, Figure 7
Text mining of the figure suggests these Homo sapiens genes: GNG4, GNGT1, GNG10, GNG3, GNG11, GNG2, GNG12, GNGT2, GGH, GNG13, GNG5, GNG7, GNG8

Caption: Newly identified octanoyltransferase (OctT) is highlighted red. The dashed line indicates a hypothetical regulatory role of OctT. Experimentally validated functions are shaded blue. Open boxes represent unknown functions or those lacking biochemical confirmation. R groups (red) on the structure indicate acyl chains (acetate, propionate, isobutyrate or succinate) and methyl groups are in green. 3-PGA, d-3-phosphoglyceric acid. GpgS, glucosyl-3-phosphoglycerate synthase; GpgP, glucosyl-3-phosphoglycerate phosphatase; DggS, putative diglucosylglycerate synthase GgH, glucosylglycerate hydrolase (detected in rapidly-growing mycobacteria).
